retinol acetate
Rattus norvegicus, Comparative Toxicogenomics Database, MeSH C009166

Interactions in context:
- [Selenium co-treated with retinol acetate co-treated with Ascorbic Acid co-treated with alpha-Tocopherol] inhibits the reaction [Cadmium results in increased expression of CASP9 mRNA] (PMID 33372294)
- [Selenium co-treated with retinol acetate co-treated with Ascorbic Acid co-treated with alpha-Tocopherol] inhibits the reaction [Cadmium results in decreased expression of HSD17B3 mRNA] (PMID 33372294)
- [Selenium co-treated with retinol acetate co-treated with Ascorbic Acid co-treated with alpha-Tocopherol] inhibits the reaction [Cadmium results in decreased expression of HSD3B1 mRNA] (PMID 33372294)
- [Selenium co-treated with retinol acetate co-treated with Ascorbic Acid co-treated with alpha-Tocopherol] inhibits the reaction [Cadmium results in decreased expression of MFN1 mRNA] (PMID 33372294)
- [Selenium co-treated with retinol acetate co-treated with Ascorbic Acid co-treated with alpha-Tocopherol] inhibits the reaction [Cadmium results in decreased expression of MFN2 mRNA] (PMID 33372294)
- [Selenium co-treated with retinol acetate co-treated with Ascorbic Acid co-treated with alpha-Tocopherol] inhibits the reaction [Cadmium results in decreased expression of STAR mRNA] (PMID 33372294)

Effects on cell and tissue processes:
- [Selenium co-treated with retinol acetate co-treated with Ascorbic Acid co-treated with alpha-Tocopherol] inhibits the reaction [[Cadmium results in increased lipid oxidation] which results in increased abundance of Malondialdehyde], in Testis (PMID 33372294)
- retinol acetate inhibits the reaction [Tetrachlorodibenzodioxin results in increased membrane lipid catabolic process] (PMID 6506766)
- [Selenium co-treated with retinol acetate co-treated with Ascorbic Acid co-treated with alpha-Tocopherol] inhibits the reaction [Cadmium results in increased necrotic cell death], in Seminiferous Tubules (PMID 33372294)
- [Selenium co-treated with retinol acetate co-treated with Ascorbic Acid co-treated with alpha-Tocopherol] inhibits the reaction [[Cadmium results in increased reactive oxygen species metabolic process] which results in increased abundance of Reactive Oxygen Species], in Testis (PMID 33372294)
- [Selenium co-treated with retinol acetate co-treated with Ascorbic Acid co-treated with alpha-Tocopherol] inhibits the reaction [Cadmium results in decreased spermatogenesis], in Seminiferous Tubules (PMID 33372294)
- [Selenium co-treated with retinol acetate co-treated with Ascorbic Acid co-treated with alpha-Tocopherol] inhibits the reaction [[Cadmium affects testosterone biosynthetic process] which results in decreased abundance of Testosterone], in Testis (PMID 33372294)
